Mechanism by which MMP-9 regulates formation of focal adhesion junctions
Targeting the Hemopexin-like Domain of Latent Matrix Metalloproteinase-9 (proMMP-9) with a Small Molecule Inhibitor Prevents the Formation of Focal Adhesion Junctions. Vincent M. Alford, et al. ACS Chem Biol. 2017 Nov 17;12(11):2788-2803. PMC5697452, Figure 6

Overview of the mechanism by which MMP-9 regulates formation of focal adhesion junctions. (A) During exocytosis and upon being secreted into the extracellular space, proMMP-9 forms a large complex with itself that can then act as a scaffold for promoting outside-in signaling. In our model, PEX-9 scaffolding promotes the association of β1 integrin-EGFR-CD44. Interaction with CD44 results in enhanced EGFR activation in addition to increased phosphorylation of its downstream targets AKT and Erk 1 + 2 (through the MAPK/Erk pathway). While complexed to β1 integrin, EGFR then goes on to transactivate Src kinase after it is recruited to the α4 integrin subunit during the generation of a new focal adhesion contact site. After activation, Src can then directly phosphorylate FAK currently associated with the β1 integrin subunit resulting in its maximal catalytic activity. This active Src–FAK complex can then bind and activate PAX, resulting in a mature FAK-PAX complex necessary for the formation of focal adhesion junctions. Formation of a complex between FAK and PAX results in final translocation to ECM–integrin junctions at the cell surface where they regulate cytoskeletal interactions resulting in enhanced cellular adhesion, migration, and invasion of cancer cells. (B) Treatment with PEX-9 inhibitor (depicted as red triangle) prevents MMP-9 scaffolding, thereby preventing downstream signaling driven by EGFR activation.

Text mining of the figure suggests these Homo sapiens genes: SRC, EGFR, CD44
